Type: protein
Organism: Homo sapiens

Curated causal relations that act on it:
1. CAMK2A (Calcium/calmodulin-dependent protein kinase type II subunit alpha) up-regulates the activity of [this protein] by phosphorylation at Ser1575 (PEICRTVsGDLAAEE).
  Evidence (PMID 20937870; in vitro): To identify the regulatory sites of phosphorylation under physiologically relevant conditions, Ca(V)1.1 channels were purified from skeletal muscle and sites of phosphorylation on the α1 subunit were identified by mass spectrometry. Two phosphorylation sites were identified in the proximal C-terminal domain, serine 1575 (S1575) and threonine 1579 (T1579), which are conserved in cardiac Ca(V)1.2 channels (S1700 and T1704, respectively). In vitro phosphorylation revealed that Ca(V)1.1-S1575 is a substrate for both cAMP-dependent protein kinase and calcium/calmodulin-dependent protein kinase II, whereas Ca(V)1.1-T1579 is a substrate for casein kinase 2.
2. CSNK2A1 (Casein kinase II subunit alpha) up-regulates the activity of [this protein] by phosphorylation at Ser1575 (PEICRTVsGDLAAEE).
  Evidence (PMID 20937870; in vitro): To identify the regulatory sites of phosphorylation under physiologically relevant conditions, Ca(V)1.1 channels were purified from skeletal muscle and sites of phosphorylation on the α1 subunit were identified by mass spectrometry. Two phosphorylation sites were identified in the proximal C-terminal domain, serine 1575 (S1575) and threonine 1579 (T1579), which are conserved in cardiac Ca(V)1.2 channels (S1700 and T1704, respectively). In vitro phosphorylation revealed that Ca(V)1.1-S1575 is a substrate for both cAMP-dependent protein kinase and calcium/calmodulin-dependent protein kinase II, whereas Ca(V)1.1-T1579 is a substrate for casein kinase 2.
3. CSNK2B (Casein kinase II subunit beta) up-regulates the activity of [this protein] by phosphorylation at Ser1575 (PEICRTVsGDLAAEE).
  Evidence (PMID 20937870; in vitro): To identify the regulatory sites of phosphorylation under physiologically relevant conditions, Ca(V)1.1 channels were purified from skeletal muscle and sites of phosphorylation on the α1 subunit were identified by mass spectrometry. Two phosphorylation sites were identified in the proximal C-terminal domain, serine 1575 (S1575) and threonine 1579 (T1579), which are conserved in cardiac Ca(V)1.2 channels (S1700 and T1704, respectively). In vitro phosphorylation revealed that Ca(V)1.1-S1575 is a substrate for both cAMP-dependent protein kinase and calcium/calmodulin-dependent protein kinase II, whereas Ca(V)1.1-T1579 is a substrate for casein kinase 2.
4. PRKACA (cAMP-dependent protein kinase catalytic subunit alpha) up-regulates the activity of [this protein] by phosphorylation at Ser1575 (PEICRTVsGDLAAEE).
  Evidence (PMID 20937870; in vitro): To identify the regulatory sites of phosphorylation under physiologically relevant conditions, Ca(V)1.1 channels were purified from skeletal muscle and sites of phosphorylation on the α1 subunit were identified by mass spectrometry. Two phosphorylation sites were identified in the proximal C-terminal domain, serine 1575 (S1575) and threonine 1579 (T1579), which are conserved in cardiac Ca(V)1.2 channels (S1700 and T1704, respectively). In vitro phosphorylation revealed that Ca(V)1.1-S1575 is a substrate for both cAMP-dependent protein kinase and calcium/calmodulin-dependent protein kinase II, whereas Ca(V)1.1-T1579 is a substrate for casein kinase 2.

Regulated entity: CACNA1S
Identifier: Q13698
Protein name: Voltage-dependent L-type calcium channel subunit alpha-1S